Relations of Homo sapiens UTP3 in PhosphoSitePlus, through Pathway Commons

UTP3 has its phosphorylation controlled by AURKB [PMID 20860994, 21712546, 22267324, 23186163, 23312004, 23749302 and 2 more].